RHEA:83795: 3,3'-diiodothyronamine + iodide + A + H(+) = 3,3',5'-triiodothyronamine + AH2

Left side:
- 3,3'-diiodothyronamine [3,3'-diiodothyronamine(1+)]: CHEBI:233341; formula C14H14I2NO2, charge 1; SMILES [NH3+]CCc1ccc(Oc2ccc(O)c(I)c2)c(I)c1
- iodide: CHEBI:16382; formula I, charge -1; SMILES [I-]
- A [hydrogen acceptor]: CHEBI:13193; formula R, charge 0; SMILES *
- H(+) [hydron]: CHEBI:15378; formula H, charge 1; SMILES [H+]
Right side:
- 3,3',5'-triiodothyronamine [3,3',5'-triiodothyronamine(1+)]: CHEBI:233343; formula C14H13I3NO2, charge 1; SMILES [NH3+]CCc1ccc(Oc2cc(I)c(O)c(I)c2)c(I)c1
- AH2 [hydrogen donor]: CHEBI:17499; formula H2R, charge 0; SMILES [H]*[H]
Reaction SMILES (left to right): [NH3+]CCC1=CC=C(OC2=CC(I)=C(O)C=C2)C(I)=C1.[I-].*.[H+]>>[NH3+]CCC1=CC=C(OC2=CC(I)=C(O)C(I)=C2)C(I)=C1.[H]*[H]
Status: approved, chemically balanced.

Enzymes curated in Swiss-Prot (19 proteins, 14 organisms):
- Homo sapiens (Human): DIO1, Type I iodothyronine deiodinase (P49895; physiological direction right-to-left; experimental; PMID:18339710); DIO2, Type II iodothyronine deiodinase (Q92813; physiological direction right-to-left; experimental; PMID:18339710)
- Mus musculus (Mouse): Dio1, Type I iodothyronine deiodinase (Q61153; physiological direction right-to-left; experimental; PMID:18339710); Dio2, Type II iodothyronine deiodinase (Q9Z1Y9; physiological direction right-to-left; by similarity)
- Aquarana catesbeiana (American bullfrog) (Rana catesbeiana): dio2, Type II iodothyronine deiodinase (P49896; physiological direction right-to-left; by similarity)
- Bos taurus (Bovine): DIO2, Type II iodothyronine deiodinase (Q5I3B2; physiological direction right-to-left; by similarity)
- Canis lupus familiaris (Dog) (Canis familiaris): DIO1, Type I iodothyronine deiodinase (P49894; physiological direction right-to-left; by similarity)
- Felis catus (Cat) (Felis silvestris catus): DIO1, Type I iodothyronine deiodinase (Q6V915; physiological direction right-to-left; by similarity)
- Gallus gallus (Chicken): DIO1, Type I iodothyronine deiodinase (O42411; physiological direction right-to-left; by similarity); DIO2, Type II iodothyronine deiodinase (Q9IAX2; physiological direction right-to-left; by similarity)
- Neoceratodus forsteri (Australian lungfish) (Ceratodus forsteri): dio2, Type II iodothyronine deiodinase (Q8UVX8; physiological direction right-to-left; by similarity)
- Oryctolagus cuniculus (Rabbit): DIO1, Type I iodothyronine deiodinase (A4GT88; physiological direction right-to-left; by similarity)
- Petromyzon marinus (Sea lamprey): dio2, Type II iodothyronine deiodinase (L7WGA7; physiological direction right-to-left; by similarity)
- Rattus norvegicus (Rat): Dio1, Type I iodothyronine deiodinase (P24389; physiological direction right-to-left; by similarity); Dio2, Type II iodothyronine deiodinase (P70551; physiological direction right-to-left; by similarity)
- Suncus murinus (Asian house shrew) (Musk shrew): DIO1, Type I iodothyronine deiodinase (Q95N00; physiological direction right-to-left; by similarity)
- Sus scrofa (Pig): DIO2, Type II iodothyronine deiodinase (Q6QN12; physiological direction right-to-left; by similarity); DIO1, Type I iodothyronine deiodinase (Q6QN13; physiological direction right-to-left; by similarity)
- Xenopus laevis (African clawed frog): dio1, Type I iodothyronine deiodinase (Q2QEI3; physiological direction right-to-left; by similarity)

Literature: PMID:18339710
